A KEGG ortholog group

## Functional classification
  KEGG Orthology (KO) > Brite Hierarchies > Protein families: signaling and cellular processes > Secretion system
  Secretion system > Type IV secretion system > Icm/Dot secretion system protein

The ortholog described above: intracellular multiplication protein IcmS
KEGG ortholog K12221
Symbol: icmS

## Cross-references
  TC: 3.A.7.9.1
